heat shock transcription factor 2
KEGG ortholog K09415
Symbol: HSF2

Functional classification
KEGG Orthology (KO) > Brite Hierarchies > Protein families: genetic information processing > Transcription factors
Transcription factors > Eukaryotic type > Helix-turn-helix > Heat shock factors

Genes in model organisms
Homo sapiens (human): HSF2
Mus musculus (house mouse): Hsf2
Rattus norvegicus (rat): Hsf2
Danio rerio (zebrafish): hsf2

References
Tateishi Y et al. Molecular basis for SUMOylation-dependent regulation of DNA binding activity of heat shock factor 2. J Biol Chem 284:2435-47 (2009) doi:10.1074/jbc.M806392200
